Pathway figure: Characterization of Mannitol-2-Dehydrogenase in Saccharina japonica: Evidence for a New Polyol-Specific Long-Chain Dehydrogenases/Reductase
Paper: Characterization of Mannitol-2-Dehydrogenase in Saccharina japonica: Evidence for a New Polyol-Specific Long-Chain Dehydrogenases/Reductase. Zhanru Shao, et al. PLoS One. 2014;9(5):e97935. PMC4022671, F1
Possible Homo sapiens genes, matched automatically to the figure's text: FBP1, GAPDH, FBXO3, PRKG1

Caption: The oval to the left represents the carbon fixation process which occurs in the chloroplast. RuBP, ribulose-1,5-bisphosphate; Rubisco, ribulose-1,5-bisphosphate carboxylase/oxygenase; PGK, phosphoglycerate kinase; GAPDH, glyceraldehyde-3-phosphate dehydrogenase; TPI, triose phosphate isomerase; DHAP, Dihydroxyacetone phosphate; FBA, fructose bisphosphate aldolase; FBP, fructose-1,6-bisphosphatase; F6P, fructose-6-phosphate; M1P, mannitol-1-phosphate; M1PDH, mannitol-1-phosphate dehydrogenase; M1Pase, mannitol-1-phosphatase; M2DH, mannitol-2-dehydrogenase; FK, fructokinase.
